MNXR185116: serine--tRNA ligase

Reaction: diphosphate + AMP = ATP + L-serine + a tRNAser
Not balanced or not checked.
EC numbers: 6.1.1.11 (serine--tRNA ligase)

The same reaction in each source database:
- ModelSEED rxn43380: ATP + L-Serine + SER-tRNAs = PPi + AMP
